Mrpl39 (MGI:MGI:1351620)
GO-CAM causal activity model. Organism: Mus musculus.

Annotated activities:
- Mrpl39 acts causally upstream of or within translation [sequence alignment: PMID 10593885]
- Mrpl39 acts causally upstream of or within mitochondrion organization [author statement supported by traceable reference: PMID 10593885]
- Mrpl39 has structural constituent of ribosome [sequence alignment: PMID 10593885]
Other statements:
- Mrpl39 (located in mitochondrion (part of brain)) [high throughput direct assay: PMID 14651853]
- Mrpl39 (located in mitochondrion (part of liver)) [high throughput direct assay: PMID 14651853]
- Mrpl39 (located in mitochondrion (part of metanephros)) [high throughput direct assay: PMID 14651853]
- Mrpl39 (located in mitochondrion) [high throughput direct assay: PMID 18614015]
- Mrpl39 (part of mitochondrial large ribosomal subunit) [sequence alignment: PMID 10593885]